Pathway figure: Comparison of the number of the gene marker candidates between non-filtered and full-filtered method in Cell cycle pathway
Paper: Combined analysis of gene regulatory network and SNV information enhances identification of potential gene markers in mouse knockout studies with small number of samples. Benjamin Hur, et al. BMC Med Genomics. 2015;8(Suppl 2):S10-S10. PMC4460612, F5

Caption: Comparison of the number of the gene marker candidates between non-filtered and full-filtered method in Cell cycle pathway. (A) Cell cycle pathway mapped with non-filtered candidates. With no filtering method, too many genes are shown in the pathway which makes it difficult to find an appropriate gene marker. (B) Cell cycle pathway mapped with candidates filtered by DEG. Number of genes are greatly reduced than non-filtered method. However, difficulty exists in finding significant gene markers as the number of genes is still too great. (C) Cell cycle pathway mapped with full-filtered candidates. The number of genes was greatly reduced compared to non-filtered or DEG-only filtered candidates while keeping the genes reported by Yagi et al.(2013).
